Events in order:
1. Molecular initiating event: Decreased Na/K ATPase activity [cellular level]
2. Adverse outcome: Hypertension [individual level]

Name: Na+ /K+ -ATPase inhibition leading to hypertension
Adverse outcome pathway 516, AOP-Wiki